Causal activity model. Organism: Danio rerio.

1. activity of foxn1 [mutant phenotype: PMID 34722342]
   is causally upstream of or within adaptive immune response [mutant phenotype: PMID 34722342]

Gene products: foxn1

Model: adaptive immune response enabled by foxn1 (D.rerio)